N-acetylmuramate degradation in Yersinia pestis

Class: Amino-sugar metabolism

Member: N-acetylmuramic acid 6-phosphate etherase, gene murQ (YPO2925), UniProt Q8ZCP8, EC 4.2.1.126
  N-acetyl-D-muramate 6-phosphate + H2O = N-acetyl-D-glucosamine 6-phosphate + (R)-lactate [RHEA:26410]
  Evidence for the pathway: by sequence model
